Type: synthetic organic

Targets:
GABAA receptor α1 subunit [GABRA1] (allosteric modulator, inverse agonist, non-selective; human)
GABAA receptor α2 subunit [GABRA2] (allosteric modulator, inverse agonist, non-selective; human)
GABAA receptor α3 subunit [GABRA3] (allosteric modulator, inverse agonist, non-selective; human)
GABAA receptor α5 subunit [GABRA5] (allosteric modulator, inverse agonist, selective; human; higher affinity, partially selective; PMID 30275042)

Ligand: RO4938581